Type: protein
Organism: Homo sapiens

Targets:
1. [this protein] up-regulates MAPK14 (indirect). PMID 17151142, PMID 11672426
2. [this protein] up-regulates the activity of MAPK14 (indirect). PMID 20887952, PMID 17151142
3. [this protein] up-regulates TRAF2. PMID 10795740
4. [this protein] destabilizes NFKBIA (indirect). PMID 21232017
5. [this protein] up-regulates the activity of TRADD by binding. PMID 11502070, PMID 7758105, PMID 21232017

Regulator: TNFRSF1A
Identifier: P19438
Protein name: Tumor necrosis factor receptor superfamily member 1A